4 reactions in ModelSEED biochemistry, ordered through shared intermediates.

1. rxn01860 | (R)-Prunasin beta-D-glucohydrolase | H2O + (R)-Prunasin <=> D-Glucose + Mandelonitrile | EC 3.2.1.118; dG'0 -2.7 +/- 0.5 kcal/mol (eQuilibrator)
2. rxn02139 | amygdalin beta-glucosidase | D-Glucose + (R)-Prunasin <=> H2O + (R)-Amygdalin | EC 3.2.1.117; dG'0 1.7 +/- 0.4 kcal/mol (eQuilibrator)
3. rxn15386 | amygdalin beta-glucosidase | beta-D-Glucose + (R)-Prunasin <=> H2O + (R)-Amygdalin | EC 3.2.1.117; dG'0 1.6 +/- 0.4 kcal/mol (eQuilibrator)
4. rxn20628 | prunasin beta-glucosidase | H2O + (R)-Prunasin <=> beta-D-Glucose + MANDELONITRILE | EC 3.2.1.118; dG'0 -2.6 +/- 0.4 kcal/mol (eQuilibrator)

Name of this MetaCyc pathway: amygdalin and prunasin degradation
Classes: Cyanogenic Glucoside Degradation; Nitrogen Containing Glucoside Degradation; Nitrogen Containing Secondary Compound Degradation; Secondary Metabolite Degradation; Degradation/Utilization/Assimilation